Pi3K59F, Phosphotidylinositol 3 kinase 59F (Drosophila melanogaster)

Lipid-related gene in the LIPID MAPS Proteome Database (LMP009096). Gene ID 37733. UniProt Q9W1M7.

Synonyms: CG5373; Dmel\CG5373; DmVps34; dPI3K; dVps34; dVps34/PI3K59F; PI(3)K; PI3K; PI3K-59F; Pi3K_59F; PI3K_59F; PI[[3]]K; vps34; Vps34; VPS34
Map Location: 59E4-59F1
Catalytic Activity: ATP + 1-phosphatidyl-1D-myo-inositol = ADP + 1-phosphatidyl-1D-myo-inositol 3-phosphate.
Similarity: Belongs to the PI3/PI4-kinase family.
Similarity: Contains PI3K/PI4K domain.
Similarity: Contains PIK helical domain.
GO function: 1-phosphatidylinositol-3-kinase activity (IDA); ATP binding (IEA); phosphatidylinositol 3-kinase activity (NAS)
GO process: autophagy (IMP); cellular response to starvation (IMP); dsRNA transport (IMP); endocytosis (IMP); larval midgut cell programmed cell death (IMP); phosphatidylinositol-3-phosphate biosynthetic process (IDA); phosphatidylinositol-mediated signaling (IEA); phosphatidylinositol phosphorylation (IDA); positive regulation of nurse cell apoptotic process (IMP); regulation of autophagy (IMP)
GO component: autophagic vacuole membrane (IDA); early endosome (IDA); phosphatidylinositol 3-kinase complex, class III (NAS); phosphatidylinositol 3-kinase complex, class III, type I (IDA)
Domains: Armadillo-type fold; C2 domain; Phosphatidylinositol 3-/4-kinase, catalytic domain; Phosphatidylinositol 3-kinase, C2 domain; Phosphatidylinositol 3-kinase, Vps34 type; Phosphatidylinositol 3/4-kinase, conserved site; Phosphatidylinositol Kinase; Phosphoinositide 3-kinase, accessory (PIK) domain; Protein kinase-like domain